MNXR120300: reaction in the MetaNetX namespace

Reaction: trichosetin + H(+) = Dieckmann product
Mass and charge balanced.
Compounds:
- trichosetin (MNXM1368250; chebi:142061), C21H28NO4, charge -1, SMILES C/C=C/[C@@H]1C=C[C@@H]2C[C@H](C)CC[C@H]2[C@]1(C)/C([O-])=C1/C(=O)N[C@@H](CO)C1=O
- H(+) (MNXM1; mnx:PROTON), H, charge 1, SMILES [H+]
- Dieckmann product (MNXM1559501; metacycM:CPD-24550), C21H29NO4, charge 0, SMILES C/C=C/C=C/C=C/C[C@H](C)CC/C=C(\C)C(=O)C1=C(O)[C@H](CO)NC1=O
EC numbers: 5.5.1

The same reaction in each source database:
- MetaCyc RXN-16693: Dieckmann product => trichosetin
